# Defb7
Organism: Mus musculus
Protein name: Beta-defensin 7

Receptors in cell-cell communication lists:
Ccr6 (C-C chemokine receptor type 6): listed by Cain 2020